MNXR154196: Intra-Cellular Transport of Acetyl-Glycine

Reaction: N-acetylglycine (MNXM587422) [side 1] = N-acetylglycine (MNXM587422) [side 2]
Mass and charge balanced. Transport between compartments.

The same reaction in each source database:
- BiGG ACGLYtc (Intra-Cellular Transport of Acetyl-Glycine): Acetyl-Glycine [cytosol] = Acetyl-Glycine [mitochondrion]
- BiGG ACGLYte (Extracellular Transport of Acetyl-Glycine): Acetyl-Glycine [extracellular] = Acetyl-Glycine [cytosol]
- BiGG EX_acgly_e (Exchange of Acetyl-Glycine): Acetyl-Glycine [model boundary] = Acetyl-Glycine [extracellular]
- VMH ACGLYtc: Acetyl-Glycine [mitochondrion] => Acetyl-Glycine [cytosol]
- VMH ACGLYte: Acetyl-Glycine [cytosol] => Acetyl-Glycine [extracellular]
